Pathway figure: Aerobic glycolysis in cancer
Paper: Metabolic Reprogramming at the Edge of Redox: Connections Between Metabolic Reprogramming and Cancer Redox State. José J. Serrano, et al. Int J Mol Sci. 2025 Jan;26(2). PMC11765076, F1
Candidate Homo sapiens genes, from OCR of the figure and alias matching: PKM, GPI, CP, GAPDH

Caption: Aerobic glycolysis in cancer. Freely available and retrieved from: https://www.wikipathways.org/instance/WP4629 (accessed on 24 December 2024)
